RTC4 (SGD:S000005198)
GO-CAM causal activity model. Organism: Saccharomyces cerevisiae S288C.

Annotated activities:
- RTC4 has no recorded biological process [GO_REF:0000015]
- RTC4 has no recorded molecular function [GO_REF:0000015]
Other statements:
- RTC4 (located in cytoplasm) [PMID 14562095]
- RTC4 (located in nucleus) [PMID 14562095]